A lipid-related gene of Mus musculus (LIPID MAPS Proteome Database).

EC Number: 1.1.1.-
Biophysicochemical Properties: Kinetic parameters: KM=1.8 uM for NADP {ECO:0000269 PubMed:15577209, ECO:0000269 PubMed:17442338}; KM=19 uM for androstenedione {ECO:0000269 PubMed:15577209, ECO:0000269 PubMed:17442338}; KM=0.5 uM for 5-beta-pregnane-3-alpha,20-alpha-diol {ECO:0000269 PubMed:15577209, ECO:0000269 PubMed:17442338}; KM=0.5 uM for 5-beta-pregnane-3,20-dione {ECO:0000269 PubMed:15577209, ECO:0000269 PubMed:17442338}; KM=0.6 uM for epitestosterone {ECO:0000269 PubMed:15577209, ECO:0000269 PubMed:17442338}; KM=0.3 uM for androst-4-ene-3,17-dione {ECO:0000269 PubMed:15577209, ECO:0000269 PubMed:17442338}; pH dependence: Optimum pH is 10.0. {ECO:0000269 PubMed:15577209, ECO:0000269 PubMed:17442338};
Catalytic Activity: Androsterone + NAD(P)(+) = 5-alpha-androstane- 3,17-dione + NAD(P)H. {ECO:0000269 PubMed:15577209, ECO:0000269 PubMed:17442338, ECO:0000269 PubMed:20124700}.
Enzyme Regulation: Inhibited by high concentrations of substrate. {ECO:0000269 PubMed:15577209}.
Function: NADP-dependent 17-alpha-hydroxysteroid dehydrogenase that converts 5-alpha-androstane-3,17-dione into androsterone. Has lower 3-alpha-hydroxysteroid dehydrogenase activity. Has broad substrate specificity and acts on various 17-alpha- hydroxysteroids, 17-ketosteroids, 3-alpha hydroxysteroids and 3- ketosteroids. Reduction of keto groups is strictly stereoselective. Reduction of 17-ketosteroids yields only 17- alpha-hydroxysteroids. Likewise, reduction of 3-ketosteroids yields only 3-alpha-hydroxysteroids. {ECO:0000269 PubMed:15577209, ECO:0000269 PubMed:16018803, ECO:0000269 PubMed:17034817, ECO:0000269 PubMed:17442338, ECO:0000269 PubMed:20124700}.
Similarity: Belongs to the aldo/keto reductase family. {ECO:0000305}.
Subcellular Location: Cytoplasm {ECO:0000250}.
Subunit: Monomer. {ECO:0000269 PubMed:15577209, ECO:0000269 PubMed:17034817, ECO:0000269 PubMed:17442338, ECO:0000269 PubMed:17909281, ECO:0000269 PubMed:19237748}.
Tissue Specificity: Detected in kidney and brain. {ECO:0000269 PubMed:15577209, ECO:0000269 PubMed:16018803}.
Reactome pathways: Retinoid metabolism and transport; Synthesis of bile acids and bile salts via 24-hydroxycholesterol; Synthesis of bile acids and bile salts via 27-hydroxycholesterol; Synthesis of bile acids and bile salts via 7alpha-hydroxycholesterol
GO function: aldo-keto reductase (NADP) activity (ISA); androsterone dehydrogenase activity (IDA); steroid dehydrogenase activity, acting on the CH-OH group of donors, NAD or NADP as acceptor (IDA)
GO process: steroid biosynthetic process (ISA)
GO component: cytoplasm (IEA)
Domains: Aldo/keto reductase; Aldo/keto reductase subgroup; Aldo/keto reductase, conserved site; NADP-dependent oxidoreductase domain

This is Akr1c21, aldo-keto reductase family 1, member C21 (Mus musculus).